SCIN (scinderin)
Signalling relations curated in SPIKE. Organism: Homo sapiens.

Interacts with: GRB2 (Y2H) [PMID 17145710]; MAP3K3 (Y2H) [PMID 14743216, 17145710]; MPRIP [PMID 14743216]; RIPK3 (Y2H) [PMID 14743216, 17145710]